Organism: Homo sapiens
Source: DIANA-TarBase

Experimentally supported targets (1):
- RAD1 (RAD1 checkpoint DNA exonuclease)

microRNA: hsa-miR-943
